Regulator: 1-[3-(dimethylamino)propyl]-1-(4-fluorophenyl)-1,3-dihydro-2-benzofuran-5-carbonitrile
Type: chemical
Organism: Homo sapiens
Identifier: CHEBI:77397

Targets:
1-[3-(dimethylamino)propyl]-1-(4-fluorophenyl)-1,3-dihydro-2-benzofuran-5-carbonitrile (chemical) down-regulates the activity of SLC6A4 by chemical inhibition. PMID 18487050